PI4KIIIalpha, Phosphatidylinositol 4-kinase III alpha (Drosophila melanogaster)
============================================================

Lipid-related gene in the LIPID MAPS Proteome Database (LMP009097). Gene ID 31247. UniProt Q9W4X4, M9PDM4.

Synonyms: CG10260; Dmel\CG10260; EG:BACR7C10.2; l(1)17-59; l(1)3Ah; l(1)VA722; l(1)zw2; PI4K; Pi4KIIIalpha; PI4KIII[[alpha]]; PI4KinaseIIIalpha; stt4; zw-2; ZW-2; zw2
Map Location: 3A9-3B1
Similarity: Contains PI3K/PI4K domain.
Similarity: Contains PIK helical domain.
GO function: 1-phosphatidylinositol 4-kinase activity (IEA)
GO process: phosphatidylinositol-mediated signaling (IEA)
GO component: plasma membrane (IBA)
Domains: Armadillo-type fold; Phosphatidylinositol 3-/4-kinase, catalytic domain; Phosphatidylinositol 3/4-kinase, conserved site; Phosphatidylinositol Kinase; Phosphoinositide 3-kinase, accessory (PIK) domain; Protein kinase-like domain